Curated chemical-gene interactions, Comparative Toxicogenomics Database
Organism: Mus musculus

Interactions in context:
- the compound inhibits the reaction [SOD1 gene mutant form results in increased expression of FASL mRNA] (PMID 16510725)
- the compound inhibits the reaction [SOD1 gene mutant form results in increased expression of IL12B mRNA] (PMID 16510725)
- the compound inhibits the reaction [SOD1 gene mutant form results in increased expression of IL1A mRNA] (PMID 16510725)
- the compound inhibits the reaction [SOD1 gene mutant form results in increased expression of IL1B mRNA] (PMID 16510725)
- the compound promotes the reaction [SOD1 gene mutant form results in increased expression of IL1RN mRNA] (PMID 16510725)
- the compound inhibits the reaction [SOD1 gene mutant form results in increased expression of TNF mRNA] (PMID 16510725)
- the compound promotes the reaction [SOD1 gene mutant form results in increased expression of TGFB1 mRNA] (PMID 16510725)

Compound: Lenalidomide (MeSH D000077269)
